paired immunoglobulin-like type 2 receptor
KEGG ortholog K15411
Symbol: PILR

## Pathways
- Virion - Herpesvirus (map03266)
- Herpes simplex virus 1 infection (map05168)

## Genes in model organisms
- Homo sapiens (human): PILRB, PILRA
- Mus musculus (house mouse): Pilrb1, Pilra, Pilrb2
- Rattus norvegicus (rat): Pilra, 134478843, 134478844, 134478917, 134481169, 134481328, 134481329, 134481331, Pilrb2, Pilrb2l2, Pilrb2l5, Pilrb2l3, Pilrb2l1, Pilrb1l1, Pilrb1

## References
- Wang J et al. Binding of herpes simplex virus glycoprotein B (gB) to paired immunoglobulin-like type 2 receptor alpha depends on specific sialylated O-linked glycans on gB. J Virol 83:13042-5 (2009) doi:10.1128/JVI.00792-09
- Mousseau DD et al. PILRalpha, a novel immunoreceptor tyrosine-based inhibitory motif-bearing protein, recruits SHP-1 upon tyrosine phosphorylation and is paired with the truncated counterpart PILRbeta. J Biol Chem 275:4467-74 (2000) doi:10.1074/jbc.275.6.4467
